Type: synthetic organic

Targets:
- interleukin 1 receptor associated kinase 1 [IRAK1] (inhibitor, inhibition; pIC50 5.4; human)
- interleukin 1 receptor associated kinase 4 [IRAK4] (inhibitor, inhibition, selective; pIC50 8.2; human)

Ligand: nacresertib